Exchange and demand reactions in Streptomyces coelicolor A3(2)
Subsystem of Sco-GEM, a genome-scale metabolic model of Streptomyces coelicolor A3(2). It holds 261 reactions.

Boundary reactions, cytoplasm, leaves the system: 2-(Hydroxymethyl)phenol; 2-methylisoborneol; 3,3'-biflaviolin; 3,8'-biflaviolin; undecylprodigiosin; Acetone; E-3-carboxy-2-pentenedioate 6-methyl ester; adenosylhopane; Albaflavenone; Dialuric acid; L-ectoine; Geosmin; germicidin A; germicidin B; germicidin C; germicidin D; (-)-Germacrene D; methylenomycin A; methylenomycin B; mycothiol (reduced); Streptorubin B.
Boundary reactions, extracellular, leaves the system: 1,4-alpha-D-glucan; 1,5-Diaminopentane; 1-alpha-D-Galactosyl-myo-inositol; 2',3'-Cyclic AMP; 2',3'-Cyclic CMP; 2',3'-Cyclic GMP; 2',3'-Cyclic UMP; L,L-diaminopimelate; meso-2,6-Diaminoheptanedioate; 2-Dehydro-3-deoxy-D-gluconate; 3'-AMP; 3'-cmp; 3'-GMP; 3'-UMP; 4-Aminobutanoate; hydroxymethylpyrimidine; 5-Dehydro-D-gluconate; 5-Methylthio-D-ribose; calcium-dependent antibiotics 2b; L-alanine-D-glutamate; tetraphenylphosphonium; D-Arabinitol; Acetate; Acetaldehyde; N-Acetyl-D-glucosamine; O-Acetyl-L-serine; Actinorhodin; Adenine; Adenosine; Agmatine; 2-Oxoglutarate; beta-Alanine; D-Alanine; L-Alanine; D-Alanyl-D-alanine; Allantoin; AMP; anthranilate; L-Arabinose; L-Arginine; L-ascorbate 6-phosphate; ascorbate; L-Asparagine; arsenite; L-Aspartate; (R)-3-Hydroxybutanoate; Biotin; CATECHOL; Cobinamide; Cob(I)alamin; Cadmium; Cellobiose; Choline; N,N'-diacetylchitobiose; Citrate; citrulline; CMP; Coelichelin (unloaded); Cytosine; Cu+; cyanate; L-Cysteine; Cytidine; Deoxyadenosine; dAMP; dCMP; Deoxycytidine; 2-oxoethylphosphonate; Ferrioxamine B (unloaded); Ferrioxamine E (unloaded); dGMP; Deoxyguanosine; Dihydroxyacetone; dIMP; Deoxyinosine; Deoxyribose; dTMP; dUMP; Deoxyuridine; enterobactin; Epimelibiose; Ethanolamine; Ethanol; Formaldehyde; chitobiose; Fe-enerobactin; Ferrioxamine B; Ferrioxamine E; Ferricoelichelin; Ferricytochrome c; Formate; D-Fructose; fucose; Fumarate; fusaric acid; sn-Glycero-3-phosphocholine; sn-Glycero-3-phosphoethanolamine; Glycerophosphoglycerol; sn-Glycero-3-phospho-1-inositol; Glycerophosphoserine; gamma-actinorhodin; D-Galactose; D-Galactonate; D-glucosamine; Galactosylglycerol; D-Gluconate; D-Glucarate; L-Glutamine; L-Glutamate; beta-D--glucoside; Glycine; D-Glyceraldehyde; Glycine betaine; Glycerol 3-phosphate; (R)-Glycerate; Glycerol; Glycolate; GMP; Guanosine; Oxidized glutathione; Guanine; Hydrogen peroxide; Hydrogen sulfide; Heme O; L-Histidine; L-Homoserine; hypoxanthine; L-Idonate; L-Isoleucine; IMP; 6,6'-dibromoindigo; Indole; myo-Inositol; Inosine; D-Lactate; L-Lactate; Lactose; L-Leucine; Lipoate; Lipopolysaccharide; L-Lysine; D-Lyxose; L-Lyxose; L-Malate; Maltose; Maltoheptaose; Maltohexaose; Maltopentaose; Maltotriose; Maltotetraose.
Boundary reactions, extracellular, leaves the system: D-Mannose; Melibiose; Melibiitol; Methanol; L-Methionine; methylenomycin A; methylenomycin B; D-Mannitol; Nitrous oxide; Nicotinate; NMN; Nitrite; Nitrate; Nitric oxide; oleandomycin; Ornithine; Orotate; oxalate:formate; phenylacetate; Phenylacetaldehyde; L-Phenylalanine; protein N(pi)-phospho-L-histidine; (R)-Pantothenate; Propionate (n-C3:0); purine ribonucleoside; L-Proline; Putrescine; Pyridoxamine; Pyridoxal; Pyridoxine; Pyruvate; Raffinose; D-Ribose; L-Rhamnose; Salicin; D-Sorbitol; D-serine; L-Serine; Shikimate; Spermidine; Succinate; sucrose; SufBCD with two bound [2Fe-2S] clusters; SufBCD with bound [4Fe-4S] cluster; D-tartrate; Taurine; ethyl tellurac; dimethyl telluride; Thiamin; L-Threonine; Thymine; Thymidine; Trehalose; L-Tryptophan; L-Tyrosine; UMP; Uracil; Urea; Uridine; L-Valine; Vanillate; Xanthine; Xanthosine 5'-phosphate; Xanthosine; D-Xylose; xylobiose; Xylitol; yellow Cpk compound.
Boundary reactions, extracellular, both ways: Calcium; Chloride; CO2; Co2+; Cu2+; Fe2+; Fe3+; D-Glucose; H2O; H+; potassium; magnesium; Mn2+; Molybdate; Sodium; Ammonium; nickel; O2; Phosphate; Sulfate; Tungstate; Zinc.